Type: phenotype
Organism: Homo sapiens

Curated causal relations that act on it:
- GATA1 (Erythroid transcription factor) up-regulates the activity of [this phenotype] (indirect).
  Evidence (PMID 12032775; Mus musculus, erythroid progenitor cell): The zinc finger transcription factor GATA-1, a central mediator of erythroid gene expression, interacts with multiple proteins including FOG-1, EKLF, SP1, CBP/p300 and PU.1.
- KLF1 (Krueppel-like factor 1) up-regulates [this phenotype] (indirect).
  Evidence (PMID 28026072; Homo sapiens, hematopoietic stem cell): Activation of KLF1 at day 10 of the differentiation process when hematopoietic progenitor cells were present, enhanced erythroid commitment and differentiation.
- STAT5A (Signal transducer and activator of transcription 5A) up-regulates [this phenotype] (indirect).
  Evidence (PMID 15353555; Homo sapiens, culture condition:CD34+ cell): Here we report that a persistent activation of STAT5A in human CD34+ cells results in enhanced self-renewal. STAT5A drives the expression of a number of proto-oncogenes and cytokines in human CD34+ cells, as well as a number of erythroid-specific genes, favoring erythroid over myeloid differentiation and providing a long-term proliferative advantage for erythroid progenitors.
- TAL1 (T-cell acute lymphocytic leukemia protein 1) up-regulates the activity of [this phenotype] (indirect).
  Evidence (PMID 23319051; Mus musculus, erythroid progenitor cell): Analysis of SclΔ40/Δ40 embryonic stem (ES) cells revealed impaired erythroid differentiation, which was accompanied by a failure to upregulate Scl when erythropoiesis was initiated.
  Evidence (PMID 29713515; Mus musculus, erythroid progenitor cell): The truncated form TAL1-s is required for erythroid progenitors differentiation, while the full-length protein TAL1-l is required for megakaryocytic differentiation of progenitor cells.
- ZFPM1 (Zinc finger protein ZFPM1) up-regulates the activity of [this phenotype] (indirect).
  Evidence (PMID 22068055; Mus musculus, hematopoietic stem cell): We here use conditional removal of the GATA-1 and FOG-1 transcription factors to identify FOG-1 as required for the formation of all committed Mk- and E-lineage progenitors, whereas GATA-1 was observed to be specifically required for E-lineage commitment.

Regulated entity: Erythrocyte_differentiation
Identifier: SIGNOR-PH104